Glucose-6-phosphatase translocase (Glucose-6-phosphate translocase, SLC37A4, UniProt O43826)

Organism: Homo sapiens

Function
Transports glucose-6-phosphate from the cytoplasm to the lumen of the endoplasmic reticulum. Forms with glucose-6- phosphatase the complex responsible for glucose production through glycogenolysis and gluconeogenesis. Hence, it plays a central role in homeostatic regulation of blood glucose levels

Transport
Glucose 6-phosphate: Endoplasmic Reticulum <= Cytosol